ketol-acid reductoisomerase (NADP(+))
Rhea reaction RHEA:13493 (part 2 of 3)

Enzyme classification: EC 1.1.1.86, ketol-acid reductoisomerase (NADP(+))
Equation: (2R,3R)-2,3-dihydroxy-3-methylpentanoate + NADP(+) = (S)-2-ethyl-2-hydroxy-3-oxobutanoate + NADPH + H(+)
Left side:
- (2R,3R)-2,3-dihydroxy-3-methylpentanoate: CHEBI:49258; formula C6H11O4, charge -1; SMILES CC[C@@](C)(O)[C@@H](O)C(=O)[O-]
- NADP(+) [NADP(3−)]: CHEBI:58349; formula C21H25N7O17P3, charge -3; SMILES NC(=O)c1ccc[n+]([C@@H]2O[C@H](COP(=O)([O-])OP(=O)([O-])OC[C@H]3O[C@@H](n4cnc5c(N)ncnc54)[C@H](OP(=O)([O-])[O-])[C@@H]3O)[C@@H](O)[C@H]2O)c1
Right side:
- (S)-2-ethyl-2-hydroxy-3-oxobutanoate [(S)-2-acetyl-2-hydroxybutanoate]: CHEBI:49256; formula C6H9O4, charge -1; SMILES CC[C@](O)(C(C)=O)C(=O)[O-]
- NADPH [NADPH(4−)]: CHEBI:57783; formula C21H26N7O17P3, charge -4; SMILES NC(=O)C1=CN([C@@H]2O[C@H](COP(=O)([O-])OP(=O)([O-])OC[C@H]3O[C@@H](n4cnc5c(N)ncnc54)[C@H](OP(=O)([O-])[O-])[C@@H]3O)[C@@H](O)[C@H]2O)C=CC1
- H(+) [hydron]: CHEBI:15378; formula H, charge 1; SMILES [H+]
Reaction SMILES (left to right): CC[C@@](C)(O)[C@@H](O)C(=O)[O-].NC(=O)C1=CC=C[N+]([C@@H]2O[C@H](COP(=O)([O-])OP(=O)([O-])OC[C@H]3O[C@@H](N4C=NC5=C4N=CN=C5N)[C@H](OP(=O)([O-])[O-])[C@@H]3O)[C@@H](O)[C@H]2O)=C1>>CC[C@](O)(C(C)=O)C(=O)[O-].NC(=O)C1=CN([C@@H]2O[C@H](COP(=O)([O-])OP(=O)([O-])OC[C@H]3O[C@@H](N4C=NC5=C4N=CN=C5N)[C@H](OP(=O)([O-])[O-])[C@@H]3O)[C@@H](O)[C@H]2O)C=CC1.[H+]
Status: approved, chemically balanced.
Cross-references: EcoCyc ACETOOHBUTREDUCTOISOM-RXN; MetaCyc ACETOOHBUTREDUCTOISOM-RXN

- Escherichia coli (strain K12 / DH10B): ilvC, Ketol-acid reductoisomerase (NADP(+)) (B1X9Z0; by sequence model)
- Escherichia coli (strain K12 / MC4100 / BW2952): ilvC, Ketol-acid reductoisomerase (NADP(+)) (C4ZZ44; by sequence model)
- Escherichia coli (strain K12): ilvC, Ketol-acid reductoisomerase (NADP(+)) (P05793; by sequence model)
- Escherichia coli (strain SE11): ilvC, Ketol-acid reductoisomerase (NADP(+)) (B6I4B1; by sequence model)
- Escherichia coli (strain SMS-3-5 / SECEC): ilvC, Ketol-acid reductoisomerase (NADP(+)) (B1LLU9; by sequence model)
- Escherichia coli (strain UTI89 / UPEC): ilvC, Ketol-acid reductoisomerase (NADP(+)) (Q1R4G3; by sequence model)
- Escherichia coli O127:H6 (strain E2348/69 / EPEC): ilvC, Ketol-acid reductoisomerase (NADP(+)) (B7UMN1; by sequence model)
- Escherichia coli O139:H28 (strain E24377A / ETEC): ilvC, Ketol-acid reductoisomerase (NADP(+)) (A7ZTX6; by sequence model)
- Escherichia coli O157:H7: ilvC, Ketol-acid reductoisomerase (NADP(+)) (P58256; by sequence model)
- Escherichia coli O157:H7 (strain EC4115 / EHEC): ilvC, Ketol-acid reductoisomerase (NADP(+)) (B5YY23; by sequence model)
- Escherichia coli O17:K52:H18 (strain UMN026 / ExPEC): ilvC, Ketol-acid reductoisomerase (NADP(+)) (B7NF81; by sequence model)
- Escherichia coli O1:K1 / APEC: ilvC, Ketol-acid reductoisomerase (NADP(+)) (A1AHU6; by sequence model)
- Escherichia coli O45:K1 (strain S88 / ExPEC): ilvC, Ketol-acid reductoisomerase (NADP(+)) (B7MGI6; by sequence model)
- Escherichia coli O6:H1 (strain CFT073 / ATCC 700928 / UPEC): ilvC, Ketol-acid reductoisomerase (NADP(+)) (Q8FBR2; by sequence model)
- Escherichia coli O6:K15:H31 (strain 536 / UPEC): ilvC, Ketol-acid reductoisomerase (NADP(+)) (Q0TAU6; by sequence model)
- Escherichia coli O7:K1 (strain IAI39 / ExPEC): ilvC, Ketol-acid reductoisomerase (NADP(+)) (B7NTG7; by sequence model)
- Escherichia coli O8 (strain IAI1): ilvC, Ketol-acid reductoisomerase (NADP(+)) (B7M5C2; by sequence model)
- Escherichia coli O81 (strain ED1a): ilvC, Ketol-acid reductoisomerase (NADP(+)) (B7N269; by sequence model)
- Escherichia coli O9:H4 (strain HS): ilvC, Ketol-acid reductoisomerase (NADP(+)) (A8A6N0; by sequence model)
- Escherichia fergusonii (strain ATCC 35469 / DSM 13698 / CCUG 18766 / IAM 14443 / JCM 21226 / LMG 7866 / NBRC 102419 / NCTC 12128 / CDC 0568-73): ilvC, Ketol-acid reductoisomerase (NADP(+)) (B7LU79; by sequence model)
- Flavobacterium johnsoniae (strain ATCC 17061 / DSM 2064 / JCM 8514 / BCRC 14874 / CCUG 350202 / NBRC 14942 / NCIMB 11054 / UW101) (Cytophaga johnsonae): ilvC, Ketol-acid reductoisomerase (NADP(+)) (A5FFY3; by sequence model)
- Frankia alni (strain DSM 45986 / CECT 9034 / ACN14a): ilvC, Ketol-acid reductoisomerase (NADP(+)) (Q0RDI8; by sequence model)
- Frankia casuarinae (strain DSM 45818 / CECT 9043 / HFP020203 / CcI3): ilvC, Ketol-acid reductoisomerase (NADP(+)) (Q2J6V2; by sequence model)
- Gamma-proteobacterium EBAC31A08: ilvC, Ketol-acid reductoisomerase (NADP(+)) (Q9F7L6; by sequence model)
- Geobacillus kaustophilus (strain HTA426): ilvC, Ketol-acid reductoisomerase (NADP(+)) (Q5KWJ2; by sequence model)
- Geobacillus sp. (strain WCH70): ilvC, Ketol-acid reductoisomerase (NADP(+)) (C5D5M1; by sequence model)
- Geobacillus thermodenitrificans (strain NG80-2): ilvC, Ketol-acid reductoisomerase (NADP(+)) (A4IRH9; by sequence model)
- Geobacter metallireducens (strain ATCC 53774 / DSM 7210 / GS-15): ilvC, Ketol-acid reductoisomerase (NADP(+)) (Q39W76; by sequence model)
- Geobacter sulfurreducens (strain ATCC 51573 / DSM 12127 / PCA): ilvC, Ketol-acid reductoisomerase (NADP(+)) (Q74BW9; by sequence model)
- Geotalea daltonii (strain DSM 22248 / JCM 15807 / FRC-32) (Geobacter daltonii): ilvC, Ketol-acid reductoisomerase (NADP(+)) (B9M5B1; by sequence model)
- Geotalea uraniireducens (strain Rf4) (Geobacter uraniireducens): ilvC, Ketol-acid reductoisomerase (NADP(+)) (A5G7V3; by sequence model)
- Gillisella ampelina (strain ATCC BAA-846 / DSM 112012 / S4) (Agrobacterium vitis): ilvC, Ketol-acid reductoisomerase (NADP(+)) (B9JXM6; by sequence model)
- Glaesserella parasuis serovar 5 (strain SH0165) (Haemophilus parasuis): ilvC, Ketol-acid reductoisomerase (NADP(+)) (B8F6G2; by sequence model)
- Gloeobacter violaceus (strain ATCC 29082 / PCC 7421): ilvC, Ketol-acid reductoisomerase (NADP(+)) (Q7NH80; by sequence model)
- Gloeothece citriformis (strain PCC 7424) (Cyanothece sp. (strain PCC 7424)): ilvC, Ketol-acid reductoisomerase (NADP(+)) (B7KF23; by sequence model)
- Gluconacetobacter diazotrophicus (strain ATCC 49037 / DSM 5601 / CCUG 37298 / CIP 103539 / LMG 7603 / PAl5): ilvC, Ketol-acid reductoisomerase (NADP(+)) (A9GZJ4; by sequence model)
- Gluconobacter oxydans (strain 621H) (Gluconobacter suboxydans): ilvC, Ketol-acid reductoisomerase (NADP(+)) (Q5FRY8; by sequence model)
- Granulibacter bethesdensis (strain ATCC BAA-1260 / CGDNIH1): ilvC, Ketol-acid reductoisomerase (NADP(+)) (Q0BS26; by sequence model)
- Haemophilus influenzae (strain 86-028NP): ilvC, Ketol-acid reductoisomerase (NADP(+)) (Q4QMN4; by sequence model)
- Haemophilus influenzae (strain ATCC 51907 / DSM 11121 / KW20 / Rd): ilvC, Ketol-acid reductoisomerase (NADP(+)) (P44822; by sequence model)
- Haemophilus influenzae (strain PittEE): ilvC, Ketol-acid reductoisomerase (NADP(+)) (A5UE34; by sequence model)
- Haemophilus influenzae (strain PittGG): ilvC, Ketol-acid reductoisomerase (NADP(+)) (A5UHH1; by sequence model)
- Hahella chejuensis (strain KCTC 2396): ilvC, Ketol-acid reductoisomerase (NADP(+)) (Q2S9V9; by sequence model)
- Halalkalibacterium halodurans (strain ATCC BAA-125 / DSM 18197 / FERM 7344 / JCM 9153 / C-125) (Bacillus halodurans): ilvC, Ketol-acid reductoisomerase (NADP(+)) (Q9K8E7; by sequence model)
- Haloarcula marismortui (strain ATCC 43049 / DSM 3752 / JCM 8966 / VKM B-1809) (Halobacterium marismortui): ilvC, Ketol-acid reductoisomerase (NADP(+)) (Q5V520; by sequence model)
- Haloquadratum walsbyi (strain DSM 16790 / HBSQ001): ilvC, Ketol-acid reductoisomerase (NADP(+)) (Q18GT4; by sequence model)
- Halorhodospira halophila (strain DSM 244 / SL1) (Ectothiorhodospira halophila (strain DSM 244 / SL1)): ilvC, Ketol-acid reductoisomerase (NADP(+)) (A1WUW3; by sequence model)
- Halothermothrix orenii (strain H 168 / OCM 544 / DSM 9562): ilvC, Ketol-acid reductoisomerase (NADP(+)) (B8CX20; by sequence model)
- Helicobacter acinonychis (strain Sheeba): ilvC, Ketol-acid reductoisomerase (NADP(+)) (Q17X66; by sequence model)
- Helicobacter hepaticus (strain ATCC 51449 / 3B1): ilvC, Ketol-acid reductoisomerase (NADP(+)) (Q7VGW6; by sequence model)
- Helicobacter pylori (strain ATCC 700392 / 26695) (Campylobacter pylori): ilvC, Ketol-acid reductoisomerase (NADP(+)) (O25097; by sequence model)
- Helicobacter pylori (strain HPAG1): ilvC, Ketol-acid reductoisomerase (NADP(+)) (Q1CUH1; by sequence model)
- Helicobacter pylori (strain J99 / ATCC 700824) (Campylobacter pylori J99): ilvC, Ketol-acid reductoisomerase (NADP(+)) (Q9ZMA9; by sequence model)
- Helicobacter pylori (strain P12): ilvC, Ketol-acid reductoisomerase (NADP(+)) (C0QMX0; by sequence model)
- Helicobacter pylori (strain Shi470): ilvC, Ketol-acid reductoisomerase (NADP(+)) (B2USG1; by sequence model)
- Heliobacterium modesticaldum (strain ATCC 51547 / Ice1): ilvC, Ketol-acid reductoisomerase (NADP(+)) (B0TCQ9; by sequence model)
- Herminiimonas arsenicoxydans: ilvC, Ketol-acid reductoisomerase (NADP(+)) (A4G4H8; by sequence model)
- Herpetosiphon aurantiacus (strain ATCC 23779 / DSM 785 / 114-95): ilvC, Ketol-acid reductoisomerase (NADP(+)) (A9AZM5; by sequence model)
- Histophilus somni (strain 129Pt) (Haemophilus somnus): ilvC, Ketol-acid reductoisomerase (NADP(+)) (Q0I511; by sequence model)
- Histophilus somni (strain 2336) (Haemophilus somnus): ilvC, Ketol-acid reductoisomerase (NADP(+)) (B0UWE8; by sequence model)
- Hydrogenovibrio crunogenus (strain DSM 25203 / XCL-2) (Thiomicrospira crunogena): ilvC, Ketol-acid reductoisomerase (NADP(+)) (Q31HZ1; by sequence model)
- Hyphomonas neptunium (strain ATCC 15444): ilvC, Ketol-acid reductoisomerase (NADP(+)) (Q0C516; by sequence model)
- Jannaschia sp. (strain CCS1): ilvC, Ketol-acid reductoisomerase (NADP(+)) (Q28T07; by sequence model)
- Janthinobacterium sp. (strain Marseille) (Minibacterium massiliensis): ilvC, Ketol-acid reductoisomerase (NADP(+)) (A6SZZ1; by sequence model)
- Kineococcus radiotolerans (strain ATCC BAA-149 / DSM 14245 / SRS30216): ilvC, Ketol-acid reductoisomerase (NADP(+)) (A6W7N6; by sequence model)
- Klebsiella pneumoniae subsp. pneumoniae (strain ATCC 700721 / MGH 78578): ilvC, Ketol-acid reductoisomerase (NADP(+)) (A6TGG1; by sequence model)
- Klebsiella variicola (strain 342) (Klebsiella pneumoniae): ilvC, Ketol-acid reductoisomerase (NADP(+)) (B5XYZ8; by sequence model)
- Kocuria rhizophila (strain ATCC 9341 / DSM 348 / NBRC 103217 / DC2201): ilvC, Ketol-acid reductoisomerase (NADP(+)) (B2GFJ7; by sequence model)
- Koribacter versatilis (strain Ellin345): ilvC, Ketol-acid reductoisomerase (NADP(+)) (Q1ILZ3; by sequence model)
- Lachnoclostridium phytofermentans (strain ATCC 700394 / DSM 18823 / ISDg) (Clostridium phytofermentans): ilvC, Ketol-acid reductoisomerase (NADP(+)) (A9KQ65; by sequence model)
- Lactococcus lactis subsp. cremoris (strain MG1363): ilvC, Ketol-acid reductoisomerase (NADP(+)) (A2RKQ6; by sequence model)
- Lactococcus lactis subsp. cremoris (strain SK11): ilvC, Ketol-acid reductoisomerase (NADP(+)) (Q02YY8; by sequence model)
- Lactococcus lactis subsp. lactis (strain IL1403) (Streptococcus lactis): ilvC, Ketol-acid reductoisomerase (NADP(+)) (Q02138; by sequence model)
- Laribacter hongkongensis (strain HLHK9): ilvC, Ketol-acid reductoisomerase (NADP(+)) (C1DA41; by sequence model)
- Leifsonia xyli subsp. xyli (strain CTCB07): ilvC, Ketol-acid reductoisomerase (NADP(+)) (Q6AEP2; by sequence model)
- Leptospira biflexa serovar Patoc (strain Patoc 1 / ATCC 23582 / Paris): ilvC, Ketol-acid reductoisomerase (NADP(+)) (B0SL33; by sequence model)
- Leptospira biflexa serovar Patoc (strain Patoc 1 / Ames): ilvC, Ketol-acid reductoisomerase (NADP(+)) (B0SCQ5; by sequence model)
- Leptospira borgpetersenii serovar Hardjo-bovis (strain JB197): ilvC, Ketol-acid reductoisomerase (NADP(+)) (Q04P56; by sequence model)
- Leptospira borgpetersenii serovar Hardjo-bovis (strain L550): ilvC, Ketol-acid reductoisomerase (NADP(+)) (Q056H8; by sequence model)
- Leptospira interrogans serogroup Icterohaemorrhagiae serovar Lai (strain 56601): ilvC, Ketol-acid reductoisomerase (NADP(+)) (Q8EYH2; by sequence model)
- Leptospira interrogans serogroup Icterohaemorrhagiae serovar copenhageni (strain Fiocruz L1-130): ilvC, Ketol-acid reductoisomerase (NADP(+)) (Q72M00; by sequence model)
- Leptothrix cholodnii (strain ATCC 51168 / LMG 8142 / SP-6) (Leptothrix discophora (strain SP-6)): ilvC, Ketol-acid reductoisomerase (NADP(+)) (B1XYB1; by sequence model)
- Leuconostoc mesenteroides subsp. cremoris: ilvC, Ketol-acid reductoisomerase (NADP(+)) (P97115; by sequence model)
- Leuconostoc mesenteroides subsp. mesenteroides (strain ATCC 8293 / DSM 20343 / BCRC 11652 / CCM 1803 / JCM 6124 / NCDO 523 / NBRC 100496 / NCIMB 8023 / NCTC 12954 / NRRL B-1118 / 37Y): ilvC, Ketol-acid reductoisomerase (NADP(+)) (Q03UU4; by sequence model)
- Listeria innocua serovar 6a (strain ATCC BAA-680 / CLIP 11262): ilvC, Ketol-acid reductoisomerase (NADP(+)) (Q92A29; by sequence model)
- Listeria monocytogenes serotype 4a (strain HCC23): ilvC, Ketol-acid reductoisomerase (NADP(+)) (B8DBU5; by sequence model)
- Listeria monocytogenes serotype 4b (strain CLIP80459): ilvC, Ketol-acid reductoisomerase (NADP(+)) (C1KWT0; by sequence model)
- Listeria monocytogenes serotype 4b (strain F2365): ilvC, Ketol-acid reductoisomerase (NADP(+)) (Q71Y36; by sequence model)
- Listeria monocytogenes serovar 1/2a (strain ATCC BAA-679 / EGD-e): ilvC, Ketol-acid reductoisomerase (NADP(+)) (Q8Y5S0; by sequence model)
- Listeria welshimeri serovar 6b (strain ATCC 35897 / DSM 20650 / CCUG 15529 / CIP 8149 / NCTC 11857 / SLCC 5334 / V8): ilvC, Ketol-acid reductoisomerase (NADP(+)) (A0AK91; by sequence model)
- Lysinibacillus sphaericus (strain C3-41): ilvC, Ketol-acid reductoisomerase (NADP(+)) (B1HR99; by sequence model)
- Macrococcoides caseolyticum (strain JCSC5402) (Macrococcus caseolyticus): ilvC, Ketol-acid reductoisomerase (NADP(+)) (B9EBF4; by sequence model)
- Magnetococcus marinus (strain ATCC BAA-1437 / JCM 17883 / MC-1): ilvC, Ketol-acid reductoisomerase (NADP(+)) (A0L626; by sequence model)
- Magnetospirillum molischianum (Rhodospirillum molischianum): ilvC, Ketol-acid reductoisomerase (NADP(+)) (O32414; by sequence model)
- Mannheimia succiniciproducens (strain KCTC 0769BP / MBEL55E): ilvC, Ketol-acid reductoisomerase (NADP(+)) (Q65WK8; by sequence model)
- Maridesulfovibrio salexigens (strain ATCC 14822 / DSM 2638 / NCIMB 8403 / VKM B-1763) (Desulfovibrio salexigens): ilvC, Ketol-acid reductoisomerase (NADP(+)) (C6BXE6; by sequence model)
- Marinobacter nauticus (strain ATCC 700491 / DSM 11845 / VT8) (Marinobacter aquaeolei): ilvC, Ketol-acid reductoisomerase (NADP(+)) (A1TZ11; by sequence model)
- Marinomonas sp. (strain MWYL1): ilvC, Ketol-acid reductoisomerase (NADP(+)) (A6W216; by sequence model)
- Mesorhizobium japonicum (strain LMG 29417 / CECT 9101 / MAFF 303099) (Mesorhizobium loti (strain MAFF 303099)): ilvC, Ketol-acid reductoisomerase (NADP(+)) (Q98KM7; by sequence model)
- Methanobrevibacter smithii (strain ATCC 35061 / DSM 861 / OCM 144 / PS): ilvC, Ketol-acid reductoisomerase (NADP(+)) (A5UMJ9; by sequence model)
- Methanocaldococcus jannaschii (strain ATCC 43067 / DSM 2661 / JAL-1 / JCM 10045 / NBRC 100440) (Methanococcus jannaschii): ilvC, Ketol-acid reductoisomerase (NADP(+)) (Q58938; by sequence model)
- Methanocella arvoryzae (strain DSM 22066 / NBRC 105507 / MRE50): ilvC, Ketol-acid reductoisomerase (NADP(+)) (Q0W834; by sequence model)
- Methanococcoides burtonii (strain DSM 6242 / NBRC 107633 / OCM 468 / ACE-M): ilvC, Ketol-acid reductoisomerase (NADP(+)) (Q12Y03; by sequence model)
- Methanococcus maripaludis (strain C5 / ATCC BAA-1333): ilvC, Ketol-acid reductoisomerase (NADP(+)) (A4FYE4; by sequence model)
- Methanococcus maripaludis (strain C6 / ATCC BAA-1332): ilvC, Ketol-acid reductoisomerase (NADP(+)) (A9A7D0; by sequence model)
- Methanococcus maripaludis (strain C7 / ATCC BAA-1331): ilvC, Ketol-acid reductoisomerase (NADP(+)) (A6VJW0; by sequence model)
- Methanococcus maripaludis (strain DSM 14266 / JCM 13030 / NBRC 101832 / S2 / LL): ilvC, Ketol-acid reductoisomerase (NADP(+)) (Q6LZH4; by sequence model)
- Methanococcus vannielii (strain ATCC 35089 / DSM 1224 / JCM 13029 / OCM 148 / SB): ilvC, Ketol-acid reductoisomerase (NADP(+)) (A6USF9; by sequence model)
- Methanocorpusculum labreanum (strain ATCC 43576 / DSM 4855 / Z): ilvC, Ketol-acid reductoisomerase (NADP(+)) (A2SR20; by sequence model)
- Methanoculleus marisnigri (strain ATCC 35101 / DSM 1498 / JR1): ilvC, Ketol-acid reductoisomerase (NADP(+)) (A3CXJ5; by sequence model)
- Methanopyrus kandleri (strain AV19 / DSM 6324 / JCM 9639 / NBRC 100938): ilvC, Ketol-acid reductoisomerase (NADP(+)) (Q8TX44; by sequence model)
- Methanoregula boonei (strain DSM 21154 / JCM 14090 / 6A8): ilvC, Ketol-acid reductoisomerase (NADP(+)) (A7I5I8; by sequence model)
- Methanosarcina acetivorans (strain ATCC 35395 / DSM 2834 / JCM 12185 / C2A): ilvC, Ketol-acid reductoisomerase (NADP(+)) (Q8TJJ4; by sequence model)
- Methanosarcina barkeri (strain Fusaro / DSM 804): ilvC, Ketol-acid reductoisomerase (NADP(+)) (Q46FY8; by sequence model)
- Methanosarcina mazei (strain ATCC BAA-159 / DSM 3647 / Goe1 / Go1 / JCM 11833 / OCM 88) (Methanosarcina frisia): ilvC, Ketol-acid reductoisomerase (NADP(+)) (Q8PZ26; by sequence model)
- Methanosphaera stadtmanae (strain ATCC 43021 / DSM 3091 / JCM 11832 / MCB-3): ilvC, Ketol-acid reductoisomerase (NADP(+)) (Q2NI95; by sequence model)
- Methanosphaerula palustris (strain ATCC BAA-1556 / DSM 19958 / E1-9c): ilvC, Ketol-acid reductoisomerase (NADP(+)) (B8GIC5; by sequence model)
- Methanospirillum hungatei JF-1 (strain ATCC 27890 / DSM 864 / NBRC 100397 / JF-1): ilvC, Ketol-acid reductoisomerase (NADP(+)) (Q2FM37; by sequence model)
- Methanothermobacter thermautotrophicus (strain ATCC 29096 / DSM 1053 / JCM 10044 / NBRC 100330 / Delta H) (Methanobacterium thermoautotrophicum): ilvC, Ketol-acid reductoisomerase (NADP(+)) (O27491; by sequence model)
- Methanothrix thermoacetophila (strain DSM 6194 / JCM 14653 / NBRC 101360 / PT) (Methanosaeta thermophila): ilvC, Ketol-acid reductoisomerase (NADP(+)) (A0B5E0; by sequence model)
- Methylibium petroleiphilum (strain ATCC BAA-1232 / LMG 22953 / PM1): ilvC, Ketol-acid reductoisomerase (NADP(+)) (A2SHM0; by sequence model)
- Methylobacillus flagellatus (strain ATCC 51484 / DSM 6875 / VKM B-1610 / KT): ilvC, Ketol-acid reductoisomerase (NADP(+)) (Q1GZE9; by sequence model)
- Methylobacterium nodulans (strain LMG 21967 / CNCM I-2342 / ORS 2060): ilvC, Ketol-acid reductoisomerase (NADP(+)) (B8IGT3; by sequence model)
- Methylobacterium radiotolerans (strain ATCC 27329 / DSM 1819 / JCM 2831 / NBRC 15690 / NCIMB 10815 / 0-1): ilvC, Ketol-acid reductoisomerase (NADP(+)) (B1LXF3; by sequence model)
- Methylobacterium sp. (strain 4-46): ilvC, Ketol-acid reductoisomerase (NADP(+)) (B0U8N5; by sequence model)
- Methylocella silvestris (strain DSM 15510 / CIP 108128 / LMG 27833 / NCIMB 13906 / BL2): ilvC, Ketol-acid reductoisomerase (NADP(+)) (B8EKP4; by sequence model)
- Methylococcus capsulatus (strain ATCC 33009 / NCIMB 11132 / Bath): ilvC, Ketol-acid reductoisomerase (NADP(+)) (Q605K9; by sequence model)
- Methylorubrum extorquens (strain CM4 / NCIMB 13688) (Methylobacterium extorquens): ilvC, Ketol-acid reductoisomerase (NADP(+)) (B7KYZ3; by sequence model)
- Methylorubrum extorquens (strain PA1) (Methylobacterium extorquens): ilvC, Ketol-acid reductoisomerase (NADP(+)) (A9VZF3; by sequence model)
- Methylorubrum populi (strain ATCC BAA-705 / NCIMB 13946 / BJ001) (Methylobacterium populi): ilvC, Ketol-acid reductoisomerase (NADP(+)) (B1ZI53; by sequence model)
- Microcystis aeruginosa (strain NIES-843 / IAM M-2473): ilvC, Ketol-acid reductoisomerase (NADP(+)) (B0JRP2; by sequence model)
- Moorella thermoacetica (strain ATCC 39073 / JCM 9320): ilvC, Ketol-acid reductoisomerase (NADP(+)) (Q2RIS6; by sequence model)
- Mycobacterium avium: ilvC, Ketol-acid reductoisomerase (NADP(+)) (Q59500; by sequence model)
- Mycobacterium avium (strain 104): ilvC, Ketol-acid reductoisomerase (NADP(+)) (A0QJC6; by sequence model)
- Mycobacterium bovis (strain ATCC BAA-935 / AF2122/97): ilvC, Ketol-acid reductoisomerase (NADP(+)) (P65150; by sequence model)
- Mycobacterium bovis (strain BCG / Pasteur 1173P2): ilvC, Ketol-acid reductoisomerase (NADP(+)) (A1KMZ6; by sequence model)
- Mycobacterium leprae (strain TN): ilvC, Ketol-acid reductoisomerase (NADP(+)) (O33114; by sequence model)
- Mycobacterium sp. (strain JLS): ilvC, Ketol-acid reductoisomerase (NADP(+)) (A3PXP9; by sequence model)
- Mycobacterium sp. (strain KMS): ilvC, Ketol-acid reductoisomerase (NADP(+)) (A1UE95; by sequence model)
- Mycobacterium sp. (strain MCS): ilvC, Ketol-acid reductoisomerase (NADP(+)) (Q1BAR7; by sequence model)
- Mycobacterium tuberculosis (strain ATCC 25177 / H37Ra): ilvC, Ketol-acid reductoisomerase (NADP(+)) (A5U713; by sequence model)
- Mycobacterium tuberculosis (strain ATCC 25618 / H37Rv): ilvC, Ketol-acid reductoisomerase (NADP(+)) (P9WKJ7; by sequence model)
- Mycobacterium tuberculosis (strain CDC 1551 / Oshkosh): ilvC, Ketol-acid reductoisomerase (NADP(+)) (P9WKJ6; by sequence model)
- Mycobacterium ulcerans (strain Agy99): ilvC, Ketol-acid reductoisomerase (NADP(+)) (A0PPY3; by sequence model)
- Mycolicibacterium gilvum (strain PYR-GCK) (Mycobacterium gilvum (strain PYR-GCK)): ilvC, Ketol-acid reductoisomerase (NADP(+)) (A4TE07; by sequence model)
- Mycolicibacterium paratuberculosis (strain ATCC BAA-968 / K-10) (Mycobacterium paratuberculosis): ilvC, Ketol-acid reductoisomerase (NADP(+)) (Q73VH7; by sequence model)
- Mycolicibacterium smegmatis (strain ATCC 700084 / mc(2)155) (Mycobacterium smegmatis): ilvC, Ketol-acid reductoisomerase (NADP(+)) (A0QUX8; by sequence model)
- Mycolicibacterium vanbaalenii (strain DSM 7251 / JCM 13017 / BCRC 16820 / KCTC 9966 / NRRL B-24157 / PYR-1) (Mycobacterium vanbaalenii): ilvC, Ketol-acid reductoisomerase (NADP(+)) (A1T6Y9; by sequence model)
- Natronomonas pharaonis (strain ATCC 35678 / DSM 2160 / CIP 103997 / JCM 8858 / NBRC 14720 / NCIMB 2260 / Gabara) (Halobacterium pharaonis): ilvC, Ketol-acid reductoisomerase (NADP(+)) (Q3IRQ2; by sequence model)
- Neisseria gonorrhoeae (strain ATCC 700825 / FA 1090): ilvC, Ketol-acid reductoisomerase (NADP(+)) (Q5F7E5; by sequence model)
- Neisseria meningitidis serogroup A / serotype 4A (strain DSM 15465 / Z2491): ilvC, Ketol-acid reductoisomerase (NADP(+)) (Q9JTI3; by sequence model)
- Neisseria meningitidis serogroup B (strain ATCC BAA-335 / MC58): ilvC, Ketol-acid reductoisomerase (NADP(+)) (Q9JYI2; by sequence model)
- Neisseria meningitidis serogroup C (strain 053442): ilvC, Ketol-acid reductoisomerase (NADP(+)) (A9M177; by sequence model)
- Neisseria meningitidis serogroup C / serotype 2a (strain ATCC 700532 / DSM 15464 / FAM18): ilvC, Ketol-acid reductoisomerase (NADP(+)) (A1KUZ8; by sequence model)
- Neurospora crassa (strain ATCC 24698 / 74-OR23-1A / CBS 708.71 / DSM 1257 / FGSC 987): ilv-2, Ketol-acid reductoisomerase, mitochondrial (P38674)
- Nitratidesulfovibrio vulgaris (strain ATCC 29579 / DSM 644 / CCUG 34227 / NCIMB 8303 / VKM B-1760 / Hildenborough) (Desulfovibrio vulgaris): ilvC, Ketol-acid reductoisomerase (NADP(+)) (Q72CA6; by sequence model)
- Nitratidesulfovibrio vulgaris (strain DP4) (Desulfovibrio vulgaris): ilvC, Ketol-acid reductoisomerase (NADP(+)) (A1VE41; by sequence model)
- Nitratidesulfovibrio vulgaris (strain DSM 19637 / Miyazaki F) (Desulfovibrio vulgaris): ilvC, Ketol-acid reductoisomerase (NADP(+)) (B8DNQ9; by sequence model)
- Nitratiruptor sp. (strain SB155-2): ilvC, Ketol-acid reductoisomerase (NADP(+)) (A6Q461; by sequence model)
- Nitrobacter hamburgensis (strain DSM 10229 / NCIMB 13809 / X14): ilvC, Ketol-acid reductoisomerase (NADP(+)) (Q1QJU8; by sequence model)
- Nitrobacter winogradskyi (strain ATCC 25391 / DSM 10237 / CIP 104748 / NCIMB 11846 / Nb-255): ilvC, Ketol-acid reductoisomerase (NADP(+)) (Q3SQ46; by sequence model)
- Nitrosococcus oceani (strain ATCC 19707 / BCRC 17464 / JCM 30415 / NCIMB 11848 / C-107): ilvC, Ketol-acid reductoisomerase (NADP(+)) (Q3J875; by sequence model)
- Nitrosomonas europaea (strain ATCC 19718 / CIP 103999 / KCTC 2705 / NBRC 14298): ilvC, Ketol-acid reductoisomerase (NADP(+)) (Q82UZ3; by sequence model)
- Nitrosomonas eutropha (strain DSM 101675 / C91 / Nm57): ilvC, Ketol-acid reductoisomerase (NADP(+)) (Q0AGM0; by sequence model)
- Nitrosopumilus maritimus (strain SCM1): ilvC, Ketol-acid reductoisomerase (NADP(+)) (A9A2E4; by sequence model)
- Nitrosospira multiformis (strain ATCC 25196 / NCIMB 11849 / C 71): ilvC, Ketol-acid reductoisomerase (NADP(+)) (Q2YBU1; by sequence model)
- Nocardia farcinica (strain IFM 10152): ilvC, Ketol-acid reductoisomerase (NADP(+)) (Q5YRW2; by sequence model)
- Nostoc punctiforme (strain ATCC 29133 / PCC 73102): ilvC, Ketol-acid reductoisomerase (NADP(+)) (B2J2U6; by sequence model)
- Nostoc sp. (strain PCC 7120 / SAG 25.82 / UTEX 2576): ilvC, Ketol-acid reductoisomerase (NADP(+)) (Q8YUM5; by sequence model)
- Novosphingobium aromaticivorans (strain ATCC 700278 / DSM 12444 / CCUG 56034 / CIP 105152 / NBRC 16084 / F199): ilvC, Ketol-acid reductoisomerase (NADP(+)) (Q2G623; by sequence model)
- Oceanobacillus iheyensis (strain DSM 14371 / CIP 107618 / JCM 11309 / KCTC 3954 / HTE831): ilvC, Ketol-acid reductoisomerase (NADP(+)) (Q8EN66; by sequence model)
- Oleidesulfovibrio alaskensis (strain ATCC BAA-1058 / DSM 17464 / G20) (Desulfovibrio alaskensis): ilvC, Ketol-acid reductoisomerase (NADP(+)) (Q30ZD3; by sequence model)
- Oryza sativa subsp. japonica (Rice): Os05g0573700, Ketol-acid reductoisomerase, chloroplastic (Q65XK0)
- Paraburkholderia phymatum (strain DSM 17167 / CIP 108236 / LMG 21445 / STM815) (Burkholderia phymatum): ilvC, Ketol-acid reductoisomerase (NADP(+)) (B2JDN9; by sequence model)
- Paraburkholderia phytofirmans (strain DSM 17436 / LMG 22146 / PsJN) (Burkholderia phytofirmans): ilvC, Ketol-acid reductoisomerase (NADP(+)) (B2T2D1; by sequence model)
- Paraburkholderia xenovorans (strain LB400): ilvC, Ketol-acid reductoisomerase (NADP(+)) (Q142I6; by sequence model)
- Paracidovorax citrulli (strain AAC00-1) (Acidovorax citrulli): ilvC, Ketol-acid reductoisomerase (NADP(+)) (A1TRT6; by sequence model)
- Paracoccus denitrificans (strain Pd 1222): ilvC, Ketol-acid reductoisomerase (NADP(+)) (A1B2W3; by sequence model)
- Parafrankia sp. (strain EAN1pec): ilvC, Ketol-acid reductoisomerase (NADP(+)) (A8L548; by sequence model)
- Paramagnetospirillum magneticum (strain ATCC 700264 / AMB-1) (Magnetospirillum magneticum): ilvC, Ketol-acid reductoisomerase (NADP(+)) (Q2W1G2; by sequence model)
- Parasynechococcus marenigrum (strain WH8102): ilvC, Ketol-acid reductoisomerase (NADP(+)) (Q7U5Q1; by sequence model)
- Parvibaculum lavamentivorans (strain DS-1 / DSM 13023 / NCIMB 13966): ilvC, Ketol-acid reductoisomerase (NADP(+)) (A7HVZ2; by sequence model)
- Pasteurella multocida (strain Pm70): ilvC, Ketol-acid reductoisomerase (NADP(+)) (Q9CLF1; by sequence model)
- Pectobacterium atrosepticum (strain SCRI 1043 / ATCC BAA-672) (Erwinia carotovora subsp. atroseptica): ilvC, Ketol-acid reductoisomerase (NADP(+)) (Q6CZD1; by sequence model)
- Pectobacterium carotovorum subsp. carotovorum (strain PC1): ilvC, Ketol-acid reductoisomerase (NADP(+)) (C6DHG3; by sequence model)
- Pelagibacter ubique (strain HTCC1062): ilvC, Ketol-acid reductoisomerase (NADP(+)) (Q4FPQ6; by sequence model)
- Pelobacter propionicus (strain DSM 2379 / NBRC 103807 / OttBd1): ilvC, Ketol-acid reductoisomerase (NADP(+)) (A1AS39; by sequence model)
- Pelodictyon phaeoclathratiforme (strain DSM 5477 / BU-1): ilvC, Ketol-acid reductoisomerase (NADP(+)) (B4SDK7; by sequence model)
- Persephonella marina (strain DSM 14350 / EX-H1): ilvC, Ketol-acid reductoisomerase (NADP(+)) (C0QTD8; by sequence model)
- Petrotoga mobilis (strain DSM 10674 / SJ95): ilvC, Ketol-acid reductoisomerase (NADP(+)) (A9BGP6; by sequence model)
- Phenylobacterium zucineum (strain HLK1): ilvC, Ketol-acid reductoisomerase (NADP(+)) (B4RG67; by sequence model)
- Photobacterium profundum (strain SS9): ilvC, Ketol-acid reductoisomerase (NADP(+)) (Q6LVZ5; by sequence model)
- Photorhabdus laumondii subsp. laumondii (strain DSM 15139 / CIP 105565 / TT01) (Photorhabdus luminescens subsp. laumondii): ilvC, Ketol-acid reductoisomerase (NADP(+)) (Q7MYK9; by sequence model)
- Picosynechococcus sp. (strain ATCC 27264 / PCC 7002 / PR-6) (Agmenellum quadruplicatum): ilvC, Ketol-acid reductoisomerase (NADP(+)) (B1XL20; by sequence model)
- Pisum sativum (Garden pea) (Lathyrus oleraceus): PGAAIR, Ketol-acid reductoisomerase, chloroplastic (O82043)
- Polaromonas naphthalenivorans (strain CJ2): ilvC, Ketol-acid reductoisomerase (NADP(+)) (A1VN04; by sequence model)
- Polaromonas sp. (strain JS666 / ATCC BAA-500): ilvC, Ketol-acid reductoisomerase (NADP(+)) (Q12B50; by sequence model)
- Polynucleobacter asymbioticus (strain DSM 18221 / CIP 109841 / QLW-P1DMWA-1) (Polynucleobacter necessarius subsp. asymbioticus): ilvC, Ketol-acid reductoisomerase (NADP(+)) (A4SXR3; by sequence model)
- Polynucleobacter necessarius subsp. necessarius (strain STIR1): ilvC, Ketol-acid reductoisomerase (NADP(+)) (B1XUJ0; by sequence model)
- Populus euphratica (Euphrates poplar): Ketol-acid reductoisomerase, chloroplastic (P84534)
- Prochlorococcus marinus (strain AS9601): ilvC, Ketol-acid reductoisomerase (NADP(+)) (A2BSN6; by sequence model)
- Prochlorococcus marinus (strain MIT 9211): ilvC, Ketol-acid reductoisomerase (NADP(+)) (A9BBT2; by sequence model)
- Prochlorococcus marinus (strain MIT 9215): ilvC, Ketol-acid reductoisomerase (NADP(+)) (A8G6C6; by sequence model)
- Prochlorococcus marinus (strain MIT 9301): ilvC, Ketol-acid reductoisomerase (NADP(+)) (A3PEE9; by sequence model)
- Prochlorococcus marinus (strain MIT 9303): ilvC, Ketol-acid reductoisomerase (NADP(+)) (A2CB87; by sequence model)
- Prochlorococcus marinus (strain MIT 9312): ilvC, Ketol-acid reductoisomerase (NADP(+)) (Q319H3; by sequence model)
- Prochlorococcus marinus (strain MIT 9313): ilvC, Ketol-acid reductoisomerase (NADP(+)) (Q7V8M5; by sequence model)
- Prochlorococcus marinus (strain MIT 9515): ilvC, Ketol-acid reductoisomerase (NADP(+)) (A2BY22; by sequence model)
- Prochlorococcus marinus (strain NATL1A): ilvC, Ketol-acid reductoisomerase (NADP(+)) (A2C482; by sequence model)
- Prochlorococcus marinus (strain NATL2A): ilvC, Ketol-acid reductoisomerase (NADP(+)) (Q46JF6; by sequence model)
- Prochlorococcus marinus (strain SARG / CCMP1375 / SS120): ilvC, Ketol-acid reductoisomerase (NADP(+)) (Q7VAR8; by sequence model)
- Prochlorococcus marinus subsp. pastoris (strain CCMP1986 / NIES-2087 / MED4): ilvC, Ketol-acid reductoisomerase (NADP(+)) (Q7V0F0; by sequence model)
- Prosthecochloris aestuarii (strain DSM 271 / SK 413): ilvC, Ketol-acid reductoisomerase (NADP(+)) (B4S6N3; by sequence model)
- Proteus mirabilis (strain HI4320): ilvC, Ketol-acid reductoisomerase (NADP(+)) (B4F1U6; by sequence model)
